Cancer Genomic Profiling in Colorectal Cancer: Current Challenges in Subtyping Colorectal Cancers Based on Somatic and Germline Variants
Cancer Genomic Profiling in Colorectal Cancer: Current Challenges in Subtyping Colorectal Cancers Based on Somatic and Germline Variants. Takao Hinoi. J Anus Rectum Colon. 2021;5(3):213-228. PMC8321592, F1

Schematic summary of different pathways of colorectal cancer carcinogenesis with different mechanisms of genetic instabilities and signaling pathway dysregulations.

Candidate Homo sapiens genes, from OCR of the figure and alias matching: APC, CTNNB1, AXIN1, BRAF, MLH1, POLE, POLD1, TP53, RNF43, SOX9, PIK3CA, PCBP1
Candidate Mus musculus genes, from OCR of the figure and alias matching: Apc, Ctnnb1, Axin1, Braf, ras, Mlh1, Pole, Pold1, Rnf43, gs, Gs, Sox9, Pik3ca, Pcbp1, Cms2, Cms1
